L-methionine biosynthesis via salvage pathway in Trichodesmium erythraeum (strain IMS101)

Class: Amino-acid biosynthesis

Sub-pathway: L-methionine from S-methyl-5-thio-alpha-D-ribose 1-phosphate
Step 1 of 6: Methylthioribose-1-phosphate isomerase, gene mtnA (Tery_2078), UniProt Q113K5, EC 5.3.1.23
  5-(methylsulfanyl)-alpha-D-ribose 1-phosphate = 5-(methylsulfanyl)-D-ribulose 1-phosphate [RHEA:19989]
  Evidence for the pathway: by sequence model
Step 5 of 6: Acireductone dioxygenase, gene mtnD (Tery_2668), UniProt Q111G3, EC 1.13.11.54, 1.13.11.53
  1,2-dihydroxy-5-(methylsulfanyl)pent-1-en-3-one + O2 = 3-(methylsulfanyl)propanoate + CO + formate + 2 H(+) [RHEA:14161]
  1,2-dihydroxy-5-(methylsulfanyl)pent-1-en-3-one + O2 = 4-methylsulfanyl-2-oxobutanoate + formate + 2 H(+) [RHEA:24504]
  Cofactors: Fe(2+), Ni(2+)
  Function: Catalyzes 2 different reactions between oxygen and the acireductone 1,2-dihydroxy-3-keto-5-methylthiopentene (DHK-MTPene) depending upon the metal bound in the active site. Fe-containing acireductone dioxygenase (Fe-ARD) produces formate and 2-keto-4-methylthiobutyrate (KMTB), the alpha-ketoacid precursor of methionine in the methionine recycle pathway. Ni-containing acireductone dioxygenase (Ni-ARD) produces methylthiopropionate, carbon monoxide and formate, and does not lie on the methionine recycle pathway.
  Evidence for the pathway: by sequence model
